Pathway: 1,4-dihydroxy-2-naphthoate biosynthesis
Organism: Pectobacterium atrosepticum (strain SCRI 1043 / ATCC BAA-672) (Erwinia carotovora subsp. atroseptica)

Class: Quinol/quinone metabolism

Sub-pathway: 1,4-dihydroxy-2-naphthoate from chorismate
Step 2 of 7: 2-succinyl-5-enolpyruvyl-6-hydroxy-3-cyclohexene-1-carboxylate synthase, gene menD (ECA1211), UniProt Q6D7W4, EC 2.2.1.9
  isochorismate + 2-oxoglutarate + H(+) = 5-enolpyruvoyl-6-hydroxy-2-succinyl-cyclohex-3-ene-1-carboxylate + CO2 [RHEA:25593]
  Cofactors: Mg(2+), Mn(2+), thiamine diphosphate
  Function: Catalyzes the thiamine diphosphate-dependent decarboxylation of 2-oxoglutarate and the subsequent addition of the resulting succinic semialdehyde-thiamine pyrophosphate anion to isochorismate to yield 2-succinyl-5-enolpyruvyl-6-hydroxy-3-cyclohexene-1-carboxylate (SEPHCHC).
  Evidence for the pathway: by sequence model
Step 3 of 7: 2-succinyl-6-hydroxy-2,4-cyclohexadiene-1-carboxylate synthase, gene menH (ECA1212), UniProt Q6D7W3, EC 4.2.99.20
  5-enolpyruvoyl-6-hydroxy-2-succinyl-cyclohex-3-ene-1-carboxylate = (1R,6R)-6-hydroxy-2-succinyl-cyclohexa-2,4-diene-1-carboxylate + pyruvate [RHEA:25597]
  Function: Catalyzes a proton abstraction reaction that results in 2,5-elimination of pyruvate from 2-succinyl-5-enolpyruvyl-6-hydroxy-3-cyclohexene-1-carboxylate (SEPHCHC) and the formation of 2-succinyl-6-hydroxy-2,4-cyclohexadiene-1-carboxylate (SHCHC).
  Evidence for the pathway: by sequence model
Step 4 of 7: o-succinylbenzoate synthase, gene menC (ECA1214), UniProt Q6D7W1, EC 4.2.1.113
  (1R,6R)-6-hydroxy-2-succinyl-cyclohexa-2,4-diene-1-carboxylate = 2-succinylbenzoate + H2O [RHEA:10196]
  Cofactors: a divalent metal cation
  Function: Converts 2-succinyl-6-hydroxy-2,4-cyclohexadiene-1-carboxylate (SHCHC) to 2-succinylbenzoate (OSB).
  Evidence for the pathway: by sequence model
